Caption: Figure
Paper: Th1 cytokine interferon gamma improves response in HER2 breast cancer by modulating the ubiquitin proteasomal pathway. Yongsheng Jia, et al. Mol Ther. 2021 Apr 7;29(4):1541-1556. PMC8058490, GA1
Pathway figure: Th1 cytokine interferon gamma improves response in HER2 breast cancer by modulating the ubiquitin proteasomal pathway
